NME1 (SGD:S000007436)
GO-CAM causal activity model. Organism: Saccharomyces cerevisiae S288C.

Annotated activities:
- NME1 acts in mRNA processing [PMID 22977255]
- NME1 acts in positive regulation of cell cycle [PMID 12136008]
- NME1 acts in rRNA processing [PMID 8247008]
Other statements:
- NME1 (contributes to ribonuclease MRP activity) [PMID 8247008]
- NME1 (part of ribonuclease MRP complex) [PMID 1398074]